Delavirdine HIV Reverse transcriptase Inhibitor Action Pathway (SMP0124940, PW126445)

Organism: Homo sapiens
Category: Metabolite Pathway / Drug Action

Summary:
Delavirdine is a potent, non-nucleoside reverse transcriptase inhibitor with activity specific for HIV-1. When HIV infects a cell, the virus first binds and fuses with the cell, releasing its nucleocapsid containing its RNA and reverse transcriptase into the cytosol of the cell. The reverse transcriptase converts the viral RNA into viral DNA in the cytosol. The viral DNA goes to the nucleus through the nuclear pore complex where it undergoes the process of transcription. The new viral RNA formed from transcription is transported back to the cytosol through the nuclear pore complex and translation occurs to produce viral proteins. These viral proteins are assembled and new HIV viruses bud from the cell. Delavirdine binds directly to reverse transcriptase (RT) and blocks the RNA-dependent and DNA-dependent DNA polymerase activities by causing a disruption of the enzyme's catalytic site. The activity of delavirdine does not compete with template or nucleoside triphosphates. Inhibiting reverse transcriptase, this prevents the formation of viral DNA. Less viral proteins are therefore produced, and there is a reduction in new viruses being formed.

Proteins:
Nuclear pore complex protein Nup98-Nup96 (NUP98, P52948)

Compounds and other labels in the diagram:
Delavirdine; Protein; Reverse Transcriptase

References:
PMID 16610780, PMID 17656585, PMID 8815692